(R)-lipoate (Homo sapiens): relations recorded in HumanCyc
These relations were computed from reaction records, so a cited paper may support only one of the underlying steps.

(R)-lipoate is used to produce (R)-lipoyl-AMP(1-).